MNXR197929: S-adenosyl-L-methionine:3'-hydroxy-N-methyl-(S)-coclaurine 4'-O-methyltransferase

Reaction: S-adenosyl-L-homocysteine + (S)-norreticuline = S-adenosyl-L-methionine + (S)-6-O-methylnorlaudanosoline
Mass and charge balanced.
EC numbers: 2.1.1.116 (3'-hydroxy-N-methyl-(S)-coclaurine 4'-O-methyltransferase); 2.1.1.121 (6-O-methylnorlaudanosoline 5'-O-methyltransferase)

The same reaction in each source database:
- KEGG R05212 (S-adenosyl-L-methionine:3'-hydroxy-N-methyl-(S)-coclaurine 4'-O-methyltransferase): S-Adenosyl-L-methionine + (S)-6-O-Methylnorlaudanosoline <=> S-Adenosyl-L-homocysteine + (S)-Norreticuline
- MetaCyc 2.1.1.121-RXN: S-adenosyl-L-methionine + (S)-6-O-methylnorlaudanosoline => S-adenosyl-L-homocysteine + (S)-norreticuline + H+
- ModelSEED rxn03528 (S-Adenosyl-L-methionine:6-O-methylnorlaudanosoline 5'-O-methyltransferase; 5'-O-methyltransferase; R05213; S-Adenosyl-L-methionine:6-O-methylnorlaudanosoline): S-Adenosyl-L-methionine + (S)-6-O-Methylnorlaudanosoline = S-Adenosyl-homocysteine + H+ + (S)-Nororientaline
- ModelSEED rxn39493 (S-Adenosyl-L-methionine:3'-hydroxy-N-methyl-(S)-coclaurine 4'-O-methyltransferase): S-Adenosyl-L-methionine + (S)-6-O-Methylnorlaudanosoline = S-Adenosyl-homocysteine + H+ + (S)-Norreticuline
- ModelSEED rxn48459: S-Adenosyl-L-methionine + 6-O-Methylnorlaudanosoline = S-Adenosyl-homocysteine + H+ + (S)-Nororientaline
